MNXR172248: unspecific monooxygenase

Reaction: 4-(Trifluoromethyl)umbelliferone + benzaldehyde + NADP(+) = O2 + NADPH + 7-Benzyloxy-4-trifluoromethylcoumarin
Not balanced or not checked.
Compounds:
- 4-(Trifluoromethyl)umbelliferone (MNXM164283; sabiorkM:24841), C10H5F3O3, charge 0, SMILES O=C1C=C(C(F)(F)F)C2=C(C=C(O)C=C2)O1
- benzaldehyde (MNXM371; chebi:17169), C7H6O, charge 0, SMILES O=CC1=CC=CC=C1
- NADP(+) (MNXM5; chebi:58349), C21H25N7O17P3, charge -3, SMILES NC(=O)C1=CC=C[N+]([C@@H]2O[C@H](COP(=O)([O-])OP(=O)([O-])OC[C@H]3O[C@@H](N4C=NC5=C4N=CN=C5N)[C@H](OP(=O)([O-])[O-])[C@@H]3O)[C@@H](O)[C@H]2O)=C1
- O2 (MNXM735438; chebi:15379), O2, charge 0, SMILES O=O
- NADPH (MNXM738702; chebi:57783), C21H26N7O17P3, charge -4, SMILES NC(=O)C1=CN([C@@H]2O[C@H](COP(=O)([O-])OP(=O)([O-])OC[C@H]3O[C@@H](N4C=NC5=C4N=CN=C5N)[C@H](OP(=O)([O-])[O-])[C@@H]3O)[C@@H](O)[C@H]2O)C=CC1
- 7-Benzyloxy-4-trifluoromethylcoumarin (MNXM819701; sabiorkM:30180), C17H11F3O3, charge 0, SMILES O=C1C=C(C(F)(F)F)C2=C(C=C(OCC3=CC=CC=C3)C=C2)O1
EC numbers: 1.14.14.1 (unspecific monooxygenase)

The same reaction in each source database:
- SABIO-RK 14365: H+ + NADPH + O2 + 7-Benzyloxy-4-trifluoromethylcoumarin = NADP+ + Benzaldehyde + 4-(Trifluoromethyl)umbelliferone
